Text mining of the figure suggests these Homo sapiens genes: RXRA, PPARA

Caption: Main cellular pathways and processes inferred to be modulated or activated after colonization of mouse cecum by A. muciniphila. Only induced pathways are shown. Distinguishing features are the induction of pathways involved in (epithelial) cell membrane modifications, sulfur metabolism, and pathways involved in the maturation of immune cells via induction of surface receptors. Pathways were considered to be induced if (nearly) all of the genes belonging to the pathway were up-regulated. The upper part of the image shows pathways and processes that are expected to occur in epithelial cells as well as pathways and processes with undefined or non-specific localization. Pathways and processes named in text “balloons” were among the most significantly modulated pathways according to IPA canonical pathway analysis. The lower part of the image shows pathways known to be regulated in immune cells of the lamina propria. In order to determine in which cell type and subcellular compartment a gene product was localized, the Entrez Gene GO annotation, Entrez Gene GeneRIFs, and scientific literature information were used. Interacting pathways and processes are grouped together as well as possible, both in terms of annotation as well as within the graphical space limitations.
Paper: Modulation of Mucosal Immune Response, Tolerance, and Proliferation in Mice Colonized by the Mucin-Degrader Akkermansia muciniphila. Muriel Derrien, et al. Front Microbiol. 2011;2:166. PMC3153965, F5
Pathway figure: Main cellular pathways and processes inferred to be modulated or activated after colonization of mouse cecum by A
